Nateglinide Metabolic Pathway (PW124604)

Organism: Homo sapiens
Category: Metabolic

Summary:
Hepatic, via cytochrome P450 isoenzymes CYP2C9 (70%) and CYP3A4 (30%). Metabolism is via hydroxylation followed by glucuronidation. The major metabolites have less antidiabetic activity than nateglinide, but the isoprene minor metabolite has antidiabetic activity comparable to that of nateglinide. (DrugBank)

Proteins:
Multidrug resistance-associated protein 4 (ABCC4, O15439); Monocarboxylate transporter 1 (SLC16A1, P53985); Solute carrier family 15 member 1 (SLC15A1, P46059); Solute carrier family 15 member 2 (SLC15A2, Q16348); Solute carrier family 22 member 6 (SLC22A6, Q4U2R8); Cytochrome P450 2C9 (CYP2C9, P11712); Cytochrome P450 3A4 (CYP3A4, P08684); UDP-glucuronosyltransferase 1-6 (UGT1A6, P19224)

Compounds and other labels in the diagram:
Glucuronide; Nateglinide

References:
PMID 29126136